EC 4.1.1.86: diaminobutyrate decarboxylase (BRENDA) (part 2 of 2)
Reaction: L-2,4-diaminobutanoate = propane-1,3-diamine + CO2

Protein in Vibrio cholerae serotype O1 NCTC4716: Non-O1 [Yamamoto 1986]
Natural substrates and products in Vibrio cholerae serotype O1 NCTC4716: L-2,4-diaminobutanoate -> propane-1,3-diamine + CO2 [Yamamoto 1986]

Protein in Vibrio proteolyticus ATCC 15338: strain ATCC15338 [Yamamoto 1986]
Natural substrates and products in Vibrio proteolyticus ATCC 15338: L-2,4-diaminobutanoate -> propane-1,3-diamine + CO2 [Yamamoto 1986]

References:
[Yamamoto 1986] Yamamoto, S.; Suemoto, Y.; Seito, Y.; Nakao, H.; Shinoda, S. The presence of L-2,4-diaminobutyric acid decarboxylase activity in Vibrio species: a new biosynthetic pathway for 1,3-diaminopropane (1986), FEMS Microbiol. Lett., 35, 289-293.